Reaction: 2 H(+) + phosphocholine + a 1,2-diacyl-sn-glycerol = a phosphatidylcholine + H2O
Mass and charge balanced.
Compounds:
- H(+) (MNXM1; mnx:PROTON), H, charge 1, SMILES [H+]
- phosphocholine (MNXM229; chebi:295975), C5H13NO4P, charge -1, SMILES C[N+](C)(C)CCOP(=O)([O-])[O-]
- a 1,2-diacyl-sn-glycerol (MNXM738562; metacycM:DIACYLGLYCEROL), C5H6O5*2, charge 0, SMILES [*]C(=O)OC[C@H](CO)OC([*])=O
- a phosphatidylcholine (MNXM726688; metacycM:PHOSPHATIDYLCHOLINE), C10H19NO8P*2, charge 1, SMILES [*]C(=O)OC[C@H](COP(=O)(O)OCC[N+](C)(C)C)OC([*])=O
- H2O (WATER; mnx:WATER), H2O, charge 0, SMILES [H]O[H]

The same reaction in each source database:
- MetaCyc: a phosphatidylcholine + H2O => a 1,2-diacyl-sn-glycerol + phosphocholine + H+

Names: phospholipase C
EC numbers: 3.1.4.3 (phospholipase C)
Source identifiers: MetaCyc PHOSPHOLIPASE-C-RXN
MetaNetX MNXR147219
